Chlorfluazuron
KEGG compound C18426

Properties
- Formula: C20H9Cl3F5N3O3
- Exact mass: 538.963
- Mol weight: 540.6548

Classification
- Pesticides > Pesticides > Insect growth regulators > Chitin synthesis inhibitors

Cross-references
- CAS: 71422-67-8
- PubChem: 124489100
- ChEBI: 39370
